SNPs in predicting clinical efficacy and toxicity of chemotherapy: walking through the quicksand
SNPs in predicting clinical efficacy and toxicity of chemotherapy: walking through the quicksand. Raffaele Palmirotta, et al. Oncotarget. 2018 May 18;9(38):25355-25382. PMC5982750, F5

Once Paclitaxel and Docetaxel cross both plasmatic and nuclear membranes, they stabilize the nuclear beta-tubulin by inhibiting the microtubules polymerization and the mitotic melt construction. Thus, the common mechanism of action of both drugs results in the cancer cell cycle arrest in G2/M phases with the consequent apoptosis. The persistence in cytoplasm of taxane molecules and their metabolites strongly affects efficacy and toxicity of therapies. In hepatocytes, these drugs are subjected to oxidation reactions by specific isoforms of the Cytochrome P450 enzymes. In particular, CYP3A4 and CYP3A5 have docetaxel as substrate while CYP3A4 and CYP2C8 have paclitaxel. These reactions result in the synthesis of inactive metabolites that pass from the liver microsomal system into bile and then are excreted via fecal. The bioavailability of taxanes is also influenced by the functioning of ABCB1 adenosine-triphosphate binding cassettes (ABC), energy-dependent drug efflux pumps that regulate the drug clearance by influencing the balance between reabsorption from the hepatocellular system and intestinal excretion. CYP - Cytochrome P450; ABC - adenosine-triphosphate binding cassettes.

Candidate Homo sapiens genes, from OCR of the figure and alias matching: CYP3A5, CYP3A4, CYP2C8, ABCB1
